Pathway figure: Mechanisms of PEDV regulating the necroptosis pathway
Paper: Porcine Epidemic Diarrhea-Virus-Induced Cell Death: Mechanistic Insights and Therapeutic Strategies. Miao Zhang, et al. Vet Sci. 2025 Nov;12(11). PMC12656797, F2
Text mining of the figure suggests these Homo sapiens genes: TNF, TRADD, FADD, RIPK1, TRAF2, RIPK3, MLKL, ZBP1

Caption: The mechanisms of PEDV regulating the necroptosis pathway. PEDV Z-RNA can be sensed by ZBP1, which activates RIPK3 to trigger necroptosis
